SynGO synapse annotation of Gnao1
GO-CAM causal activity model. Organism: Mus musculus.
Rationale: "Measurement of intrinsic membrane properties of iMSNs showed no significant alterations in firing properties between iMSN KO (Gnao1flox/flox:Drd2Cre) mice and WT controls (Drd2Cre) (Figures 2A-2C). In contrast, dMSN KO (Gnao1flox/flox:Drd1aCre) neurons had significantly increased excitability, as evidenced by a greater firing frequency (Figures 2D and 2E) and decrease in the rheobase current compared with control (Drd1aCre) (Figure 2F)." "Recordings of miniature excitatory postsynaptic currents (mEPSCs) revealed a significant increase in amplitude, but not frequency, in both iMSN KO and dMSN KO (Figures S2F-S2H) consistent with the postsynaptic nature of a change. ... deletion of Gαo significantly increased the AMPAR/NMDAR ratio in iMSN KO (Figure 2I) and dMSN KO (Figure 2J). We further ascertained the postsynaptic nature of observed changes by examining the dynamics of dopamine input onto MSNs using cyclic voltammetry and found no changes in evoked dopamine dynamics in either dMSN KO or iMSN KO slices (Figures S2K and S2L). Together, our electrophysiological data indicate that Gαo acts postsynaptically in MSNs to significantly impact synaptic properties of both MSN populations and selectively influence intrinsic excitability of dMSNs." dMSN; direct-pathway medium spiny neuron. iMSN; indirect-pathway medium spiny neurons.. Experimental description: Results, legend for Figure 2; "(A) Representative traces of voltage responses of iMSNs to a depolarizing current step (300 pA) recorded by whole-cell patch clamp from Drd2Cre (WT) and Gnao1flox/flox:Drd2Cre (iMSN KO) mice."
Gene products: Gnao1

Annotated activities:
1. activity of Gnao1 [PMID 33535037]
   part of: postsynaptic modulation of chemical synaptic transmission (occurs in striatum) [PMID 33535037]